Reactions of EC class 2.9.1 outside named pathways (BKMS-react)

- tRNA 2-selenouridine synthase (EC 2.9.1.3): Selenophosphoric acid + Geranyl diphosphate + tRNA containing 5-[(methylamino)methyl]-2-thiouridylate + H2O <=> 5-Methylaminomethyl-2-selenouridine in tRNA + (2E)-3,7-Dimethylocta-2,6-diene-1-thiol + Diphosphate + Orthophosphate
   note: natural substrates, generic, nucleotide
   ids: 
- tRNA 2-selenouridine synthase (EC 2.9.1.3): Geranyl diphosphate + tRNA containing 5-[(methylamino)methyl]-2-thiouridylate <=> 5-Methylaminomethyl-2-(S-geranyl)thiouridine in tRNA + Diphosphate
   note: natural substrates, generic, nucleotide
   ids: 
- tRNA 2-selenouridine synthase (EC 2.9.1.3): Selenophosphoric acid + 5-Methylaminomethyl-2-(S-geranyl)thiouridine in tRNA <=> 5-Methylaminomethyl-2-(Se-phospho)selenouridine in tRNA + (2E)-3,7-Dimethylocta-2,6-diene-1-thiol
   note: natural substrates, nucleotide
   ids: 
- tRNA 2-selenouridine synthase (EC 2.9.1.3): 5-Methylaminomethyl-2-(Se-phospho)selenouridine in tRNA + H2O <=> 5-Methylaminomethyl-2-selenouridine in tRNA + Orthophosphate
   note: natural substrates, nucleotide
   ids: 
- tRNA 2-selenouridine synthase (EC 2.9.1.3): selenophosphate + 5-carboxymethylaminomethyl-2-thiouridine34 in tRNA + geranyl diphosphate + H2O = 5-carboxymethylaminomethyl-2-selenouridine34 in tRNA + (2E)-3,7-dimethylocta-2,6-diene-1-thiol + diphosphate + phosphate
   note: natural substrates, nucleotide
   ids: MetaCyc RXN-20762
- tRNA 2-selenouridine synthase (EC 2.9.1.3): selenophosphate + 5-[(methylamino)methyl]-2-thiouridine34 in tRNA + geranyl diphosphate + H2O = 5-methylaminomethyl-2-selenouridine34 in tRNA + (2E)-3,7-dimethylocta-2,6-diene-1-thiol + diphosphate + phosphate
   note: natural substrates, nucleotide
   ids: MetaCyc RXN0-2281
- tRNA 2-selenouridine synthase (EC 2.9.1.3): selenophosphate + geranyl diphosphate + 5-methylaminomethyl-2-thiouridine34 in tRNA + H2O = 5-methylaminomethyl-2-selenouridine34 in tRNA + (2E)-3,7-dimethylocta-2,6-diene-1-thiol + diphosphate + phosphate
   note: natural substrates, generic
   ids: BRENDA BR53030
- tRNA 2-selenouridine synthase (EC 2.9.1.3): geranyl diphosphate + 5-methylaminomethyl-2-thiouridine34 in tRNA = 5-methylaminomethyl-2-(S-geranyl)thiouridine34 in tRNA + diphosphate
   note: natural substrates, generic
   ids: BRENDA BR53031
- L-seryl-tRNASec selenium transferase (EC 2.9.1.1): seryl-tRNASec + monoselenophosphate = selenocysteinyl-tRNASec + H2O + phosphate
   note: natural substrates, generic, nucleotide
   ids: BRENDA BS378734
- O-phospho-L-seryl-tRNASec:L-selenocysteinyl-tRNA synthase (EC 2.9.1.2): L-phosphoseryl-tRNASec + selenophosphate = L-selenocysteinyl-tRNASec + phosphate
   note: natural substrates, generic, nucleotide
   ids: BRENDA BS398919